Possible Homo sapiens genes, matched automatically to the figure's text: APC, CTNNB1, MDM2, PTEN, MTOR

Caption: Molecular mechanisms in hereditary cancer. Panel A: The WNT signaling pathway. The transcription factor, β-catenin, is sequestered by APC in a complex and thus marked for degradation by the proteasome. In familial adenomatous polyposis, mutations in the APC complex result in excessive free β-catenin which can translocate to the nucleus and interact with the promoter, TCF-Lef. This binding facilitates cell proliferation via c-myc and cyclin D1. Panel B: Mismatch repair. In hereditary non-polyposis colon cancer, proteins which recognize and repair DNA are mutated. Thus, errors in replication are not recognized. Panel C: PTEN/Akt. Defects in PTEN, a tumor suppressor, result in Cowden’s syndrome. PTEN normally inhibits the PI3 kinase/Akt complex. If PTEN does not inhibit this complex, growth signals progress unchecked. Panel D: TGFβ/SMAD. Germline mutations in the SMAD transcription factors are responsible for familial juvenile polyposis. These proteins are the dominant mediators of the Transforming Growth Factor (TGF) family. In the absence of inhibition, the SMAD molecules translocate to the nucleus where they promote growth enhancing genes. Wnt; Wingless, APC; adenomatous polyposis coli, GSK3β; glycogen synthase kinase, Tcf/Lef; T-cell factor/lymphocyte enhancing factor, PTEN; phosphatase and tensin homologue deleted on chromosome 10, Akt; protein kinase B, a serine/threonine protein kinase, mTOR; mammalian target of rapamycin, mdm2; murine double minute, an inhibitor of p53, Smad; mothers against decapentaplegic homolog.
Paper: MOLECULAR BASIS OF HEREDITARY COLORECTAL CANCER. Matthew R. Hughes, et al. Semin Colon Rectal Surg. ;22(2):65-70. PMC3138675, F2
Pathway figure: Molecular mechanisms in hereditary cancer
